MNXR196160: L-homocysteine hydrogen-sulfide-lyase

Reaction: L-homocysteine (MNXM123) = hydrogen sulfide (MNXM1366460) + (Z)-2-aminobutenoic acid (MNXM1368149) + H(+) (MNXM1)
Mass and charge balanced.
Compounds:
- L-homocysteine (MNXM123; chebi:58199), C4H9NO2S, charge 0, SMILES [NH3+][C@@H](CCS)C(=O)[O-]
- hydrogen sulfide (MNXM1366460; chebi:29919), HS, charge -1, SMILES [H][S-]
- (Z)-2-aminobutenoic acid (MNXM1368149; chebi:18820), C4H7NO2, charge 0, SMILES C/C=C(\N)C(=O)O
- H(+) (MNXM1; mnx:PROTON), H, charge 1, SMILES [H+]
EC numbers: 4.4.1.2 (homocysteine desulfhydrase)

The same reaction in each source database:
- KEGG R08633 (L-homocysteine hydrogen-sulfide-lyase): L-Homocysteine <=> Hydrogen sulfide + 2-Aminobut-2-enoate
- MetaCyc RXN-15148: L-homocysteine => hydrogen sulfide + (Z)-2-aminobutenoate
- ModelSEED rxn14246 (L-homocysteine hydrogen-sulfide-lyase; R08633): Homocysteine = H+ + H2S + 2-Aminobut-2-enoate
